iY75_1357: Transport, Outer Membrane
Organism: Escherichia coli str. K-12 substr. W3110
47 reactions and 25 genes.

reaction | equation | compartment | EC | gene rule | PMID
14GLUCANtexi: 1,4-alpha-D-glucan transport via diffusion (extracellular to periplasm) irreversible | 1,4-alpha-D-glucan [extracellular space] => 1,4-alpha-D-glucan [periplasm] | several | 2.4.1.161 | lamB | -
ACNAMtex: N-acetylneuraminate transport via diffusion (extracellular to periplasm) | N-Acetylneuraminate [extracellular space] <=> N-Acetylneuraminate [periplasm] | several | - | Y7U_RS22440 or Y7U_RS04825 or Y7U_RS11575 | -
ADNtex: Adenosine transport via diffusion (extracellular to periplasm) | Adenosine [extracellular space] <=> Adenosine [periplasm] | several | - | Y7U_RS02120 | -
ADOCBLtonex: Adenosylcobalimin transport via ton system (extermal) | Adenosylcobalamin [extracellular space] + H+ [periplasm] => Adenosylcobalamin [periplasm] + H+ [cytosol] | several | - | btuB and (Y7U_RS06550 and Y7U_RS15585 and Y7U_RS15590) | -
ARBTNtex: Aerobactin secretion (to extracellular) | Aerobactin minus Fe3 [periplasm] + H+ [periplasm] => Aerobactin minus Fe3 [extracellular space] + H+ [cytosol] | several | - | - | -
ARBTNtonex: Aerobactin transport via ton system (extracellular) | Aerobactin [extracellular space] + H+ [periplasm] => Aerobactin [periplasm] + H+ [cytosol] | several | - | - | -
CBL1tonex: Cob(1)alamin transport via ton system (extermal) | Cob(I)alamin [extracellular space] + H+ [periplasm] => Cob(I)alamin [periplasm] + H+ [cytosol] | several | - | btuB and (Y7U_RS06550 and Y7U_RS15585 and Y7U_RS15590) | -
CUt3: Copper transport out via proton antiport | Cu+ [cytosol] + H+ [extracellular space] => Cu+ [extracellular space] + H+ [cytosol] | several | - | Y7U_RS02965 and Y7U_RS02970 and Y7U_RS02975 and Y7U_RS02980 | -
CBItonex: Cobinamide transport via ton system (extermal) | Cobinamide [extracellular space] + H+ [periplasm] => Cobinamide [periplasm] + H+ [cytosol] | several | - | btuB and (Y7U_RS06550 and Y7U_RS15585 and Y7U_RS15590) | -
DADNtex: Deoxyadenosine transport via diffusion (extracellular to periplasm) | Deoxyadenosine [extracellular space] <=> Deoxyadenosine [periplasm] | several | - | Y7U_RS02120 | -
DCYTtex: Deoxycytidine transport via diffusion (extracellular to periplasm) | Deoxycytidine [extracellular space] <=> Deoxycytidine [periplasm] | several | - | Y7U_RS02120 | -
DOXRBCNtpp: Doxorubicin transport via TolC system | Doxorubicin [periplasm] + H+ [periplasm] => Doxorubicin [extracellular space] + H+ [cytosol] | several | - | Y7U_RS02380 and Y7U_RS12870 and tolC | -
DURItex: Deoxyuridine transport via diffusion (extracellular to periplasm) | Deoxyuridine [extracellular space] <=> Deoxyuridine [periplasm] | several | - | Y7U_RS02120 | -
FUSAtpp: Fusidic acid transport via TolC system | Fusidic acid [periplasm] + H+ [periplasm] => Fusidic acid [extracellular space] + H+ [cytosol] | several | - | Y7U_RS02380 and Y7U_RS12870 and tolC | -
FECRMtonex: Ferrichrome transport via ton system (extracellular) | Ferrichrome [extracellular space] + H+ [periplasm] => Ferrichrome [periplasm] + H+ [cytosol] | several | - | Y7U_RS00765 and (Y7U_RS06550 and Y7U_RS15585 and Y7U_RS15590) | -
FEENTERtonex: Fe-enterobactin transport via ton system (extracellular) | Fe-enterobactin [extracellular space] + H+ [periplasm] => Fe-enterobactin [periplasm] + H+ [cytosol] | several | - | Y7U_RS03035 and (Y7U_RS06550 and Y7U_RS15585 and Y7U_RS15590) | -
GLCtex_copy2: Glucose transport via diffusion (extracellular to periplasm) | D-Glucose [extracellular space] => D-Glucose [periplasm] | several | - | lamB | -
GUAtex: Guanine transport via diffusion (extracellular to periplasm) | Guanine [extracellular space] <=> Guanine [periplasm] | several | - | Y7U_RS02120 | -
HDCEAtexi: Hexadecenoate transport via facilitated irreversible diffusion (extracellular to periplasm) | Hexadecenoate (n-C16:1) [extracellular space] => Hexadecenoate (n-C16:1) [periplasm] | several | - | Y7U_RS12265 | -
HDCAtexi: Hexadecanoate transport via facilitated irreversible diffusion (extracellular to periplasm) | Hexadecanoate (n-C16:0) [extracellular space] => Hexadecanoate (n-C16:0) [periplasm] | several | - | Y7U_RS12265 | -
INStex: Inosine transport via diffusion (extracellular to periplasm) | Inosine [extracellular space] <=> Inosine [periplasm] | several | - | Y7U_RS02120 | -
MALTHXtexi: Maltohexaose transport via diffusion (extracellular to periplasm) irreversible | Maltohexaose [extracellular space] => Maltohexaose [periplasm] | several | - | lamB | -
MALTPTtexi: MaltopentaoseMaltotriose transport via diffusion (extracellular to periplasm) irreversible | Maltopentaose [extracellular space] => Maltopentaose [periplasm] | several | - | lamB | -
MALTTRtexi: Maltotriose transport via diffusion (extracellular to periplasm) irreversible | Maltotriose [extracellular space] => Maltotriose [periplasm] | several | - | lamB | -
MALTTTRtexi: MaltotetraoseMaltotriose transport via diffusion (extracellular to periplasm) irreversible | Maltotetraose [extracellular space] => Maltotetraose [periplasm] | several | - | lamB | -
MALTtexi: MaltoseMaltotriose transport via diffusion (extracellular to periplasm) irreversible | Maltose [extracellular space] => Maltose [periplasm] | several | - | lamB | -
MINOHPtexi: Myo-inositol phosphate transport via diffusion (extracellular to periplasm) | Myo-Inositol hexakisphosphate [extracellular space] => Myo-Inositol hexakisphosphate [periplasm] | several | - | - | -
MINCYCtpp: Minocycline transport via TolC system | H+ [periplasm] + Minocycline [periplasm] => H+ [cytosol] + Minocycline [extracellular space] | several | - | Y7U_RS02380 and Y7U_RS12870 and tolC | -
PHEMEtiex: Protoheme transport irreversible out via diffusion (periplasm to extracellular) | Protoheme [periplasm] => Protoheme [extracellular space] | several | - | - | -
TTRCYCtpp: Tetracycline transport via TolC system | H+ [periplasm] + Tetracycline [periplasm] => H+ [cytosol] + Tetracycline [extracellular space] | several | - | Y7U_RS02380 and Y7U_RS12870 and tolC | -
TTDCAtexi: Tetradecanoate transport via facilitated irreversible diffusion (extracellular to periplasm) | Tetradecanoate (n-C14:0) [extracellular space] => Tetradecanoate (n-C14:0) [periplasm] | several | - | Y7U_RS12265 | -
TTDCEAtexi: Tetradecenoate transport via facilitated irreversible diffusion (extracellular to periplasm) | Tetradecenoate (n-C14:1) [extracellular space] => Tetradecenoate (n-C14:1) [periplasm] | several | - | Y7U_RS12265 | -
URItex: Uridine transport via diffusion (extracellular to periplasm) | Uridine [extracellular space] <=> Uridine [periplasm] | several | - | Y7U_RS02120 | -
FE3DHBZStonex: Ferric 2,3-dihydroxybenzoylserine transport via ton system (extracellular) | Ferric 2,3-dihydroxybenzoylserine [extracellular space] + H+ [periplasm] => Ferric 2,3-dihydroxybenzoylserine [periplasm] + H+ [cytosol] | several | - | (Y7U_RS04185 and (Y7U_RS06550 and Y7U_RS15585 and Y7U_RS15590)) or (Y7U_RS11265 and (Y7U_RS06550 and Y7U_RS15585 and Y7U_RS15590)) | -
FEOXAMtonex: Ferroxamine transport via ton system (extracellular) | Generic ferrioxamine-Fe-III [extracellular space] + H+ [periplasm] => Generic ferrioxamine-Fe-III [periplasm] + H+ [cytosol] | several | - | Y7U_RS00765 and (Y7U_RS06550 and Y7U_RS15585 and Y7U_RS15590) | -
FE3DCITtonex: Ferric-dicitrate transport via ton system (extracellular) | Fe(III)dicitrate [extracellular space] + H+ [periplasm] => Fe(III)dicitrate [periplasm] + H+ [cytosol] | several | - | Y7U_RS22305 and (Y7U_RS06550 and Y7U_RS15585 and Y7U_RS15590) | -
FE3HOXtonex: Fe(III)hydroxamine transport via ton system (extracellular) | Fe(III)hydroxamate [extracellular space] + H+ [periplasm] => Fe(III)hydroxamate [periplasm] + H+ [cytosol] | several | - | Y7U_RS00765 and (Y7U_RS06550 and Y7U_RS15585 and Y7U_RS15590) | -
HPAtex: 4-hydroxyphenylacetate transport via diffusion (extracellular to periplasm) | 4-Hydroxyphenylacetate [extracellular space] <=> 4-Hydroxyphenylacetate [periplasm] | several | - | Y7U_RS01230 or Y7U_RS04825 or Y7U_RS07240 or Y7U_RS11575 | -
CMtpp: Chloramphenicol transport via TolC system | Chloramphenicol [periplasm] + H+ [periplasm] => Chloramphenicol [extracellular space] + H+ [cytosol] | several | - | Y7U_RS02380 and Y7U_RS12870 and tolC | -
CPGNtonex: Coprogen transport via ton system (extracellular) | Coprogen [extracellular space] + H+ [periplasm] => Coprogen [periplasm] + H+ [cytosol] | several | - | Y7U_RS05750 and (Y7U_RS06550 and Y7U_RS15585 and Y7U_RS15590) | -
DDCAtexi: Fatty acid (dodecanoate) transport via facilitated irreversible diffusion (extracellular to periplasm) | Dodecanoate (n-C12:0) [extracellular space] => Dodecanoate (n-C12:0) [periplasm] | several | - | Y7U_RS12265 | -
OCDCAtexi: Octadecanoate transport via facilitated irreversible diffusion (extracellular to periplasm) | Octadecanoate (n-C18:0) [extracellular space] => Octadecanoate (n-C18:0) [periplasm] | several | - | Y7U_RS12265 | -
OCDCEAtexi: Octadecenoate (n-C18:1) transport via facilitated irreversible diffusion (extracellular to periplasm) | Octadecenoate (n-C18:1) [extracellular space] => Octadecenoate (n-C18:1) [periplasm] | several | - | Y7U_RS12265 | -
NOVBCNtex: Novobiocin transport via diffusion (extracellular to periplasm) | Novobiocin [extracellular space] <=> Novobiocin [periplasm] | several | - | none (spontaneous) | -
NOVBCNtpp: Novobiocin transport via TolC system | H+ [periplasm] + Novobiocin [periplasm] => H+ [cytosol] + Novobiocin [extracellular space] | several | - | Y7U_RS02380 and Y7U_RS12870 and tolC | -
RFAMPtex: Rifampin transport via diffusion (extracellular to periplasm) | Rifampin [extracellular space] <=> Rifampin [periplasm] | several | - | none (spontaneous) | -
RFAMPtpp: Rifampin transport via TolC system | H+ [periplasm] + Rifampin [periplasm] => H+ [cytosol] + Rifampin [extracellular space] | several | - | Y7U_RS02380 and Y7U_RS12870 and tolC | -

Genes: lamB, Y7U_RS22440, Y7U_RS04825, Y7U_RS11575, Y7U_RS02120, btuB, Y7U_RS06550, Y7U_RS15585, Y7U_RS15590, Y7U_RS02965, Y7U_RS02970, Y7U_RS02975, Y7U_RS02980, Y7U_RS02380, Y7U_RS12870, tolC, Y7U_RS00765, Y7U_RS03035, Y7U_RS12265, Y7U_RS04185, Y7U_RS11265, Y7U_RS22305, Y7U_RS01230, Y7U_RS07240, Y7U_RS05750